# GTF2A1L
Organism: Homo sapiens
Identifier: Q9UNN4
Protein name: TFIIA-alpha and beta-like factor

Regulation collected from pathway and interaction resources:
1. CSNK2A1 (Casein kinase II subunit alpha) activates GTF2A1L [HPRD, PhosphoPoint, PhosphoSite, SIGNOR, iPTMnet, phosphoELM; PMID 12107178]
2. CSNK2A2 (Casein kinase II subunit alpha') activates GTF2A1L [HPRD, PhosphoPoint, PhosphoSite, SIGNOR, iPTMnet, phosphoELM; PMID 12107178]
3. FOXP3 (Forkhead box protein P3) regulates transcription of GTF2A1L [HTRIdb; PMID 20554955]
4. Phosphorylation at Ser356 by CSNK2A1 [HPRD, KEA, SIGNOR, phosphoELM; PMID 12107178]; CSNK2A2 [HPRD, KEA, SIGNOR, phosphoELM; PMID 12107178]
5. Phosphorylation at Ser357 by CSNK2A1 [HPRD, KEA, SIGNOR, phosphoELM; PMID 12107178]; CSNK2A2 [HPRD, KEA, SIGNOR, phosphoELM; PMID 12107178]
6. Phosphorylation at Ser418 by CSNK2A1 [HPRD, KEA, SIGNOR, phosphoELM; PMID 12107178]; CSNK2A2 [HPRD, KEA, SIGNOR, phosphoELM; PMID 12107178]
7. Phosphorylation at Ser423 by CSNK2A1 [HPRD, KEA, SIGNOR, phosphoELM; PMID 12107178]; CSNK2A2 [HPRD, KEA, SIGNOR, phosphoELM; PMID 12107178]

Intercellular roles and location: intracellular